Regulatory Processes of the Canonical Wnt/Beta-Catenin Pathway and Photobiomodulation in Diabetic Wound Repair
Regulatory Processes of the Canonical Wnt/β-Catenin Pathway and Photobiomodulation in Diabetic Wound Repair. Sandy Winfield Jere, et al. Int J Mol Sci. 2022 Apr;23(8):4210. PMC9028270, F2

The Wnt/β-catenin pathway. Signal transduction begins with the attachment of Wnt proteins to the seven-pass frizzled (Fz) transmembrane receptors and the lipoprotein receptor-related proteins (LRP). When the Wnt ligand is not present (OFF), a protein complex consisting of axin, casein kinase (CK) 1, adenomatous polyposis coli (APC) and glycogen synthase kinase 3 beta (GSK3β) is formed. GSK3β phosphorylates β-catenin, tagging it for degradation. The attachment of Wnt to Fz (ON) causes the stimulation of the dishevelled (Dvl) protein, resulting in the deactivation of the axin protein complex and the accumulation of cytoplasmic β-catenin. β-catenin translocated into the nucleus forms an active transcriptional complex with T cell-specific factor (TCF)/lymphoid enhancer-binding factor 1 (LEF1) for protein transcription.

Candidate Homo sapiens genes, from OCR of the figure and alias matching: GSK3B, APC, CTNNB1
Candidate Mus musculus genes, from OCR of the figure and alias matching: Gsk3b, Apc, Ctnnb1
